Relations of Homo sapiens CETN1 in Comparative Toxicogenomics Database, through Pathway Commons
This database curates links between chemicals and genes. Its gene-to-gene pairs are inferred by rule, often only because both genes are linked to the same chemical, so the cited papers may not show a direct effect.

CETN1 is affected by CGP 52608 [PMID 28238834]; atrazine [PMID 22378314]; benzo[a]pyrene [PMID 27901495]; bisphenol A [PMID 31601247]; butanal [PMID 26079696]; valproic acid [PMID 29154799].
CETN1 is in a complex with RORA.